Organism: Arabidopsis thaliana
Source: PlantGSEA

Genes (92):
ANAC026, ANAC087, AT1G60300, AT1G60340, AT1G60380, AT3G04410, AT3G56570, AT4G37130, AT5G39540, ATAF1, ATAF2, CUC1, CUC2, CUC3, FEZ, LOV1, NAC001, NAC003, NAC004, NAC005, NAC007, NAC010, NAC011, NAC012, NAC014,
NAC015, NAC016, NAC017, NAC019, NAC020, NAC023, NAC024, NAC025, NAC028, NAC032, NAC036, NAC038, NAC041, NAC042, NAC045, NAC046, NAC047, NAC048, NAC050, NAC052, NAC053, NAC057, NAC058, NAC060, NAC061,
NAC062, NAC063, NAC064, NAC065, NAC066, NAC070, NAC071, NAC073, NAC074, NAC076, NAC077, NAC080, NAC082, NAC083, NAC086, NAC089, NAC090, NAC093, NAC094, NAC096, NAC099, NAC1, NAC100, NAC101, NAC102,
NAC103, NAC105, NAC13, NAC2, NAC3, NAC6, NAM, NAP, NAP57, NST1, NTL8, NTL9, RD26, SMB, TIP, VND1, VND7

Gene list: NAC_TRANSCRIPTION_FACTOR_FAMILY
NAC Transcription Factor Family
Collection: other
